A biosynthetic gene cluster
Organism: Penicillium roqueforti (NCBI taxon 5082)
Biosynthetic class: PKS
Locus: KU234530.1
Annotation: completeness unknown, quality questionable.

Genes, in cluster order
- mpaH (API82660.1; 408 aa, + strand): putative hydrolase
- mpaG (API82661.1; 384 aa, + strand): putative O-methyltransferase. predicted role: biosynthetic, additional
- mpaF (API82662.1; 468 aa, + strand): putative inosine monophosphate dehydrogenase
- mpaDE (API82663.1; 739 aa, - strand): putative P450 monooxygenase and putative metallo-beta-lactamase superfamily II. predicted role: biosynthetic, additional; domains p450
- mpaC (API82664.1; 2305 aa, + strand): putative polyketide synthase. predicted role: biosynthetic; domain order SAT - PKS_KS(Iterative-KS) - PKS_AT - PKS_DH - PP-binding - cMT
- mpaB (API82665.1; 262 aa, - strand): putative dephospho-CoA kinase
- mpaA (API82666.1; 260 aa, + strand): putative prenyl transferase

References: PMID 27889155

This cluster makes mycophenolic acid (MIBiG BGC0001677).

Compounds
- mycophenolic acid: C17H20O6, 320.1260 Da; SMILES COC1=C(C\C=C(/C)CCC(O)=O)C(O)=C2C(=O)OCC2=C1C